Drug group: Amiloride
KEGG drug group DG00275

Class:
* Cardiovascular agent
* DG01885  Potassium-sparing diuretic

Members:
* D07447  Amiloride (INN)
* D00649  Amiloride hydrochloride (USP)  <US>

Comment:
* ATC code: C03DB01
